Pathway figure: Functional Roles of JNK and p38 MAPK Signaling in Nasopharyngeal Carcinoma
Paper: Functional Roles of JNK and p38 MAPK Signaling in Nasopharyngeal Carcinoma. Lesley Jia Wei Pua, et al. Int J Mol Sci. 2022 Feb;23(3):1108. PMC8834850, F2
Text mining of the figure suggests these Homo sapiens genes: BAX, STAT1, STAT3, ATF2

Caption: The upstream activators and downstream targets of the JNK pathway. Several types of stimuli, such as inflammatory cytokines, tumor necrosis factor alpha (TNF-α), and growth factors, can induce activation of members of the MAPKKK family. Other factors such as oxidative stress and UV irradiation can also lead to MAPKKK activation. The scaffold protein JNK-interacting protein-1 (J1P) binds the MAPKKK and MAPKK family members with JNKs and facilitates the JNK activation. The activated JNKs may dissociate from this complex and induce mitochondria-dependent apoptosis through B cell lymphoma (BCL-2) and BCL-2 associated x-protein (BAX). On the other hand, activated JNKs may also promote transcription of genes involved in cell proliferation, differentiation, growth, and apoptosis via phosphorylation of the downstream targets.
